Pathway figure: Prediction of the Active Components and Possible Targets of Xanthii Fructus Based on Network Pharmacology for Use in Chronic Rhinosinusitis
Paper: Prediction of the Active Components and Possible Targets of Xanthii Fructus Based on Network Pharmacology for Use in Chronic Rhinosinusitis. Shun Ding, et al. Evid Based Complement Alternat Med. 2022;2022:4473231. PMC8917441, F7
Candidate Homo sapiens genes, from OCR of the figure and alias matching: MOK, TF, ALDOA, NES, APP

Caption: HIF-1 signaling pathway. The red rectangle represents the Hub genes, and the green represents the predicted target genes.
